Organism: Psychromonas ingrahamii (strain DSM 17664 / CCUG 51855 / 37)

Member: 4-hydroxybenzoate octaprenyltransferase, gene ubiA (Ping_3469), UniProt A1T087, EC 2.5.1.39
  all-trans-octaprenyl diphosphate + 4-hydroxybenzoate = 4-hydroxy-3-(all-trans-octaprenyl)benzoate + diphosphate [RHEA:27782]
  Cofactors: Mg(2+)
  Location: Cell inner membrane; Multi-pass membrane protein
  Evidence for the pathway: by sequence model
Member: Probable chorismate pyruvate-lyase, gene ubiC (Ping_3468), UniProt A1T086, EC 4.1.3.40
  chorismate = 4-hydroxybenzoate + pyruvate [RHEA:16505]
  Location: Cytoplasm
  Function: Removes the pyruvyl group from chorismate, with concomitant aromatization of the ring, to provide 4-hydroxybenzoate (4HB) for the ubiquinone pathway.
  Evidence for the pathway: by sequence model
Member: 3-octaprenyl-4-hydroxybenzoate carboxy-lyase, gene ubiD (Ping_3188), UniProt A1SZG1, EC 4.1.1.98
  a 4-hydroxy-3-(all-trans-polyprenyl)benzoate + H(+) = a 2-(all-trans-polyprenyl)phenol + CO2 [RHEA:41680]
  Cofactors: prenylated FMN, Mn(2+)
  Location: Cell membrane; Peripheral membrane protein
  Evidence for the pathway: by sequence model
Member: Ubiquinone/menaquinone biosynthesis C-methyltransferase UbiE, gene ubiE (Ping_0323), UniProt A1SRS4, EC 2.1.1.163, 2.1.1.201
  a 2-demethylmenaquinol + S-adenosyl-L-methionine = a menaquinol + S-adenosyl-L-homocysteine + H(+) [RHEA:42640]
  a 2-methoxy-6-(all-trans-polyprenyl)benzene-1,4-diol + S-adenosyl-L-methionine = a 5-methoxy-2-methyl-3-(all-trans-polyprenyl)benzene-1,4-diol + S-adenosyl-L-homocysteine + H(+) [RHEA:28286]
  Function: Methyltransferase required for the conversion of demethylmenaquinol (DMKH2) to menaquinol (MKH2) and the conversion of 2-polyprenyl-6-methoxy-1,4-benzoquinol (DDMQH2) to 2-polyprenyl-3-methyl-6-methoxy-1,4-benzoquinol (DMQH2).
  Evidence for the pathway: by sequence model

Pathway: ubiquinone biosynthesis (cofactor biosynthesis) in Psychromonas ingrahamii (strain DSM 17664 / CCUG 51855 / 37).
